SynGO synapse annotation of Syt1
Organism: Mus musculus
Type: Gene Ontology causal activity model
Rationale: In this paper, Geppert et al generate a KO of syt-1 gene and observe severe impact of the genetic manipulation on the survival rate of the KO animals (die within 48 h after birth). Morphological, biochemical and electrophysiological tests (Fig. 1, 2, 4, 5, 6) don't show any differences in the expression of synaptic proteins, changes in synapse structures or any impairments of basic exocytotic machinery (similar absolute rate of mEPSC, hypertonic sucrose application response and alpha latrotoxin evoked transmission). However, the authors demonstrate massively attenuated EPSCs upon evoked synaptic responses (in pairs of pyramidal neurons by whole-cell patch clamping). Furthermore, analysis of the fast and slow component of release (synchronous and asynchronous, respectively) reveals that the fast component is almost absent in mutant mice (Fig. 7, 8, Table 2). Based on this, Geppert et al conclude that the lack of syt-1 abolishes normal synchronous release. By assessing the Ca2+- dependence of the size of residual evoked response by a described method (Dodge-Rahamimoff), the authors confirm intact Ca-dependence of release machinery in mut as well as in WT animals and that the decreased synaptic activity is due to selective decrease in Ca-triggered release (Fig. 9).. Experimental description: Materials and Methods: "H i p p o c a m p a l C e l l C u l t u r e Dissociated cell cultures of hippocampal pyramidal neurons were pre p a r e d f r o m E15-El7 m o u s e e m b r y o s ( B e k k e r s a n d S t e v e n s , 1 9 9 1 ) ."
Gene products: Syt1

Annotated activities:
1. activity of Syt1 [cell fractionation, cell-based assay, electron microscopy, electrophysiology assay, immunodetection assay, knockout, patch-clamp recording, qualitative western immunoblotting: PMID 7954835]
   part of: calcium-dependent activation of synaptic vesicle fusion (occurs in glutamatergic synapse (part of hippocampal formation)) [PMID 7954835]